TNFR1-mediated ceramide production

Organism: Homo sapiens
Source: Reactome R-HSA-5626978; GO: positive regulation of ceramide biosynthetic process (GO:2000304)

TNF-alpha activates sphingomyelinase (SMASE) proteins to catalyze hydrolysis of sphingomyeline into ceramide. Two types of SMASE can be distinguished downstream of TNFR1 signaling, acid and neutral SMASEs (Adam-Klages S et al. 1996, 1998). Neutral SMASE (such as SMPD2,3) has a pH optimum of 7.4, requires Mg2+ ions and is found at the plasma membrane (Rao BG and Spence MW 1976). Acid SMASE is active at pH 4-5, is Zn2+-dependent and is mainly localized in the lysosomes. The death domain of TNFR1 that is responsible for the initiation of the apoptotic pathway also mediates activation of an acid SMASE. The two proapoptotic adaptor proteins TRADD and FADD are also involved in the activation of acid SMASE signaling events (Schwandner R et al. 1998). TNF-alpha can also activate the pro-apoptotic acidic SMASE via caspase-8 mediated activation of caspase-7 which in turn proteolytically cleaves and activates the 72kDa pro-acid SMASE form (Edelmann B et al. 2011). Neutral SMASE(SMPD) binds to adaptor protein NSMAF (FAN), which bridges it to NSMASE-activating domain (NSD) of TNFR1 (Adam D et al. 1996; Adam-Klages S et al. 1996; Ségui B et al. 2001). Activation of SMPD2,3 leads to an accumulation of ceramide at the cell surface.
Ceramide metabolism generates a cascade of bioactive lipids, all of which carry a specific signaling capacity. Ceramide can be converted by ceramidase into sphingosine, which in turn is phosphorylated by sphingosine kinase into sphingosine-1-phosphate (S1P). These lipids exert opposite biological effects: ceramide and sphingosine are able to induce anti-proliferative and pro-apoptotic responses, whereas S1P is a cytoprotective molecule that promotes cell growth and counteracts apoptotic stimuli (Cuvillier O et al.1996)
Evidence (PubMed): 9488730, 9463, 8663014, 11435466, 9620659, 8808629, 8657285

Part of: TNF signaling

Steps in order:

1. TNF-α:TNFR1 binds NSMAF
Reaction: TNF-α trimer:TNFR1 trimer [plasma membrane] + NSMAF [cytosol] => TNF-α:TNFR1:NSMAF [plasma membrane]
TNF-α-induced signaling by TNFR1 promotes the activation of sphingomyelin phosphodiesterase (sphingomyelinase or SMASE) signaling pathways. SMASE is a family of an agonist-activated effector enzymes that hydrolyze phospholipids on the membrane compartments to produce ceramide, a lipid-signaling molecule.
Factor associated with neutral sphingomyelinase activation (FAN or NSMAF) is an adaptor protein that constitutively binds to the neutral SMASE activation domain (NSD) of TNFR1 (Adam-Klages S et al. 1996). NSMAF (FAN) is thought to directly link TNFR1 to the activation of neutral sphingomyelinase (N-SMASE) such as sphingomyelin phosphodiesterase 2 or 3 (SMPD2, SMPD3).
Where:
  TNF-α trimer:TNFR1 trimer = any of TNF-α:TNFR1, soluble TNF-α:TNFR1
  TNF-α:TNFR1 = complex of TNF(1-233) trimer, 3 TNFRSF1A(30-45)
  TNF(1-233) trimer = complex of 3 TNF-a
  soluble TNF-α:TNFR1 = complex of TNF-α trimer, soluble form, 3 TNFRSF1A(30-45)
  TNF-α trimer, soluble form = complex of 3 TNF(77-233)
  TNF-α:TNFR1:NSMAF = complex of TNF-α trimer:TNFR1 trimer, NSMAF
Evidence (PubMed): 8663014, 11435466, 8808629
Follows, from another pathway: Soluble TNF-α binds TNFR1 (in TNF signaling); Membrane-anchored TNF-α binds TNFR1 (in TNF signaling)
Leads to: step 2

2. TNF-α:TNFR1:NSMAF binds RACK1
Reaction: TNF-α:TNFR1:NSMAF [plasma membrane] + RACK1 [cytosol] => TNF-α:TNFR1:NSMAF:RACK1 [plasma membrane]
Guanine nucleotide-binding protein subunit beta-2-like 1 (GNB2L1), which is also known as a receptor for activated protein kinase C (RACK1), interacts with NSMAF (FAN) in vitro as shown by glutathione S-transferase-based coprecipitation assays as well as coimmunoprecipitation experiments using human embryonic kidney 293 (HEK293) cells (Tcherkasowa AE et al. 2002). Confocal laser-scanning microscopy studies suggest that overexpressed NSMAF (FAN) and GNB2L1 (RACK) colocalize at the plasma membrane together with TNFR1 (Tcherkasowa AE et al. 2002). Furthemore, isolation of TNF receptors containing vesicles from TNF-stimulated Jurkat or HeLa cells by help of biotinylated TNF and MACS Streptavidin Microbeadsderived and coupled with immunoblotting assay showed that GNB2L1(RACK1) interacts with TNFR1 (Philipp S et al. 2010). The data suggest that GNB2L1(RACK1) modulates activation of neutral sphingomyelinase (N-SMASE) triggered by TNF.
Where:
  TNF-α:TNFR1:NSMAF:RACK1 = complex of TNF-α:TNFR1:NSMAF, RACK1
Evidence (PubMed): 20080539, 12391233
Leads to: step 3

3. TNF-α:TNFR1:NSMAF:GNB2L1 associates with SMPD2,3
Reaction: SMPD2,3 + TNF-α:TNFR1:NSMAF:RACK1 => TNF-alpha:TNFR1:NSMAF:GNB2L1:SMPD2,3
Takes place in: plasma membrane
Sphingolipid signaling is initiated by neutral sphingomyelinase (neutral SMASE), a family of agonist-activated effector enzymes.
Where:
  SMPD2,3 = any of SMPD2, SMPD3
  TNF-alpha:TNFR1:NSMAF:GNB2L1:SMPD2,3 = complex of SMPD2,3, TNF-α:TNFR1:NSMAF:RACK1
Evidence (PubMed): 20080539, 12391233

Genes (6): NSMAF, RACK1, SMPD2, SMPD3, TNF, TNFRSF1A